Candidate Homo sapiens genes, from OCR of the figure and alias matching: TSC2, TSC1, NOTCH1, MTOR, STAT3

Caption: This schematic illustrates the potential mechanisms of Notch activation proposed by Karbowniczek et al. () and Ma et al. () in this issue of the JCI. TSC1 and TSC2 heterodimerize to inhibit activation of the Rheb-GTPase. In the absence of TSC1 or TSC2, Rheb is constitutively active, which leads to Notch activation by a TORC1-independent mechanism, as suggested by Karbowniczek et al. (), and/or a TORC1-dependent mechanism, as suggested by Ma et al. (). The TORC1-independent mechanism of Notch1 activation remains to be elucidated, as indicated by the dotted line and question mark. In the TORC1-dependent pathway described by Ma et al., TORC1 activates STAT3, which leads to p63 upregulation of the Notch ligand Jagged1 and Notch1 activation. Notch is likely to influence cell differentiation and proliferation; however, it may also have effects on cell survival, cellular metabolism, and other cellular processes. Additional, important TORC1 targets are ribosomal protein S6 kinase polypeptide 1 (S6K1) and eukaryotic translation initiation factor 4e–binding protein 1 (4E-BP1), which have important functions in ribosome recruitment and protein translation. mTOR inhibitors act on TORC1; Notch inhibitors, such as GSI, act to prevent Notch signaling. It remains to be elucidated whether Notch activation occurs by a cell-autonomous or a non–cell-autonomous mechanism in TSC.
Paper: New roles for Notch in tuberous sclerosis. Warren S. Pear. J Clin Invest. 2010 Jan 4;120(1):84-87. PMC2798710, F1
Pathway figure: New roles for Notch in tuberous sclerosis
